References for The Bacterial Gasdermin (B-Gas) Family (TC 1.C.137)
============================================================

Johnson, A.G., T. Wein, M.L. Mayer, B. Duncan-Lowey, E. Yirmiya, Y. Oppenheimer-Shaanan, G. Amitai, R. Sorek, and P.J. Kranzusch. (2022). Bacterial gasdermins reveal an ancient mechanism of cell death. Science 375: 221-225.
Liu, T., S. Liu, X. Rui, Y. Cao, J. Hecker, F. Guo, Y. Zhang, L. Gong, Y. Zhou, Y. Yu, N. Krishnamoorthyni, S. Bates, S. Chun, N. Boyer, S. Xu, J.A. Park, M.A. Perrella, B.D. Levy, S.T. Weiss, H. Mou, B.A. Raby, and X. Zhou. (2024). Gasdermin B, an asthma-susceptibility gene, promotes MAVS-TBK1 signalling and airway inflammation. Eur Respir J 63:.